C1b-C1c:*-C6a:C5a+N1a-C1c+N1a; C5a-C1c:*-*:C1b+C1b+O5a-C1b+C1c+O1a
KEGG reaction class RC01475 (atom-type changes at the reaction centre, the different atoms and the matched atoms)

[Substrate-product pairs]
O-Phospho-4-hydroxy-L-threonine / 3-Amino-2-oxopropyl phosphate

[Reactions]
O-Phospho-4-hydroxy-L-threonine + NAD+ <=> 3-Amino-2-oxopropyl phosphate + NADH + H+ + CO2 (R05837)

[Orthologs]
4-hydroxythreonine-4-phosphate dehydrogenase [EC:1.1.1.262] (K00097)
